Reaction: 4-Hydroxymandelonitrile <-> 4-Hydroxybenzaldehyde + Cyanide (SABIO-RK)

Manihot esculenta: (S)-hydroxynitrile lyase (EC 4.1.2.47), HNL (P52705). Source: Structure determinants of substrate specificity of hydroxynitrile lyase from Manihot esculenta (PMID 11742123).
  4-Hydroxymandelonitrile => Cyanide + 4-Hydroxybenzaldehyde
  values for mutant W128A, pH 5.2, 22.0 °C: Km(4-Hydroxymandelonitrile) 0.000625 M